Reaction: NADH + 4-hydroxybenzoate + H(+) + O2 = 3,4-dihydroxybenzoate + NAD(+) + H2O
Mass and charge balanced.
Compounds:
- NADH (MNXM10; chebi:57945), C21H27N7O14P2, charge -2, SMILES NC(=O)C1=CN([C@@H]2O[C@H](COP(=O)([O-])OP(=O)([O-])OC[C@H]3O[C@@H](N4C=NC5=C4N=CN=C5N)[C@H](O)[C@@H]3O)[C@@H](O)[C@H]2O)C=CC1
- 4-hydroxybenzoate (MNXM164; chebi:17879), C7H5O3, charge -1, SMILES O=C([O-])C1=CC=C(O)C=C1
- H(+) (MNXM1; mnx:PROTON), H, charge 1, SMILES [H+]
- O2 (MNXM735438; chebi:15379), O2, charge 0, SMILES O=O
- 3,4-dihydroxybenzoate (MNXM1137687; chebi:36241), C7H5O4, charge -1, SMILES O=C([O-])C1=CC(O)=C(O)C=C1
- NAD(+) (MNXM8; chebi:57540), C21H26N7O14P2, charge -1, SMILES NC(=O)C1=CC=C[N+]([C@@H]2O[C@H](COP(=O)([O-])OP(=O)([O-])OC[C@H]3O[C@@H](N4C=NC5=C4N=CN=C5N)[C@H](O)[C@@H]3O)[C@@H](O)[C@H]2O)=C1
- H2O (WATER; mnx:WATER), H2O, charge 0, SMILES [H]O[H]

The same reaction in each source database:
- KEGG: 4-Hydroxybenzoate + Oxygen + NADH + H+ <=> 3,4-Dihydroxybenzoate + NAD+ + H2O
- Rhea: 4-hydroxybenzoate + NADH + O2 + H(+) = 3,4-dihydroxybenzoate + NAD(+) + H2O
- ModelSEED: NADH + O2 + H+ + 4-Hydroxybenzoate = H2O + NAD + Protocatechuate

Names: 4-hydroxybenzoate,NADH:oxygen oxidoreductase (3-hydroxylating); 4-hydroxybenzoate 3-hydroxylase; 4-hydroxybenzoate 3-monooxygenase (reduced nicotinamide adenine dinucleotide (phosphate)); 4-hydroxybenzoate 3-monooxygenase [NAD(P)H]; 4-hydroxybenzoate,NAD(P)H:oxygen oxidoreductase (3-hydroxylating); 4-hydroxybenzoate-3-hydroxylase; R01296
EC numbers: 1.14.13.33 (4-hydroxybenzoate 3-monooxygenase [NAD(P)H])
Source identifiers: KEGG R01296, Rhea 19473, ModelSEED rxn00960
MetaNetX MNXR106906
